A mathematical model

Compartments: cell (size 1)

Species
- Ifng: initial 1; fixed
- II: initial 0; fixed
- d1: initial 0; fixed
- d2: initial 0; fixed
- d3: initial 0; fixed
- d4: initial 0; fixed
- STAT1Dc: symbol Stat1Pd; initial 0; fixed
- STAT1Dn: symbol Stat1Pdn; initial 0; fixed
- i1: initial 0; fixed
- i2: initial 0; fixed
- i3: initial 0; fixed
- i4: initial 0; fixed
- j1: initial 0; fixed
- j2: initial 0; fixed
- j3: initial 0; fixed
- j4: initial 0; fixed
- Ir: initial 0.00131284; fixed
- STAT1Uc: symbol Stat1U; initial 0.907502; fixed
- STAT1Un: symbol Stat1Un; initial 0.914104; fixed
- SOCS1: symbol mRNA; initial 0.208345; fixed
- STAT1 (observed): symbol Stat1ex; initial 0.909153; fixed; hgnc STAT1; Ensembl ENSG00000115415
- STAT1D (observed): symbol Stat1Pex; initial 0; fixed
- SOCS1 (observed): symbol Socs1ex; initial 0.208345; fixed; Ensembl ENSG00000185338; hgnc SOCS1

Rules and equations
- Stat1ex = 3 * (Stat1U + Stat1Pd) / 4 + (Stat1Un + Stat1Pdn) / 4
- Stat1Pex = (3 * Stat1Pd + Stat1Pdn) / 4 * scale_Stat1Pex
- Socs1ex = mRNA
- d(Ifng)/dt = -k0 * Ifng - k1 * Ifng * Ir + k2 * II
- d(II)/dt = k1 * Ifng * Ir - k2 * II
- d(d1)/dt = 4 * (II - d1) / taud
- d(d2)/dt = 4 * (d1 - d2) / taud
- d(d3)/dt = 4 * (d2 - d3) / taud
- d(d4)/dt = 4 * (d3 - d4) / taud
- d(Stat1Pd)/dt = k4 * II * Stat1U / (1 + k14 * j4) - k6 * Stat1Pd
- d(Stat1Pdn)/dt = 3 * k6 * Stat1Pd - k5 * Stat1Pdn
- d(i1)/dt = 4 * (Stat1Pdn - i1) / tau
- d(i2)/dt = 4 * (i1 - i2) / tau
- d(i3)/dt = 4 * (i2 - i3) / tau
- d(i4)/dt = 4 * (i3 - i4) / tau
- d(j1)/dt = 4 * (mRNA - j1) / tauj
- d(j2)/dt = 4 * (j1 - j2) / tauj
- d(j3)/dt = 4 * (j2 - j3) / tauj
- d(j4)/dt = 4 * (j3 - j4) / tauj
- d(Ir)/dt = -k1 * Ifng * Ir + k2 * II
- d(Stat1U)/dt = k3 * d4 - k11 * Stat1U + k12 * Stat1Un / 3 - k4 * II * Stat1U / (1 + k14 * j4)
- d(Stat1Un)/dt = 3 * k11 * Stat1U - k12 * Stat1Un + k5 * Stat1Pdn
- d(mRNA)/dt = k13 + k9 * i4 - k10 * mRNA

Parameters
k0 = 0.00399946; k1 = 0.0231057; k2 = 0.0422019; k3 = 10.3153; k4 = 50.4962; k5 = 0.839496; k6 = 0.965946; k9 (k7) = 0.113424; k10 (k8) = 0.0117084; k11 (k9) = 0.0567402; k12 (k10) = 0.219033; k13 (k11) = 0.00477674
k14 (k12) = 1.16416; taud = 200.965; tau = 37.0745; tauj = 228.074; scale_Stat1ex (WB_STAT1) = 1; scale_Stat1Pex (WB_STAT1D) = 26.2709; scale_Socs1ex (PCR_SOCS1) = 1

This is PSC_1 (BioModels BIOMD0000000585, file PSC_1.xml).

Publication: doi:10.1371/journal.pcbi.1002815

This model can be used to recreate the lower row of Fig. S1 from the supplementary material of the following publication:
Rateitschak K, Winter F, Lange F, Jaster R, Wolkenhauer O (2012) Parameter Identifiability and Sensitivity Analysis Predict Targets for Enhancement of STAT1 Activity in Pancreatic Cancer and Stellate Cells
PLoS Computational Biology 8: e1002815 DOI: 10.1371/journal.pcbi.1002815
experimental conditions: IFNgamma = 1ng/ml